arsenical resistance protein ArsH
KEGG ortholog K11811
Symbol: arsH

Functional classification:
  KEGG Orthology (KO) > Not Included in Pathway or Brite > Poorly characterized > General function prediction only

Genes in model organisms:
  Pseudomonas aeruginosa PAO1: PA2280
  Synechocystis sp. PCC 6803: slr0945

Cross-references:
  COG: COG0431

References:
  Vorontsov II et al. Crystal structure of an apo form of Shigella flexneri ArsH protein with an NADPH-dependent FMN reductase activity. Protein Sci 16:2483-90 (2007) PMID:17962405
